BUD13 (SGD:S000003142)
Organism: Saccharomyces cerevisiae S288C
Type: Gene Ontology causal activity model

Annotated activities:
- BUD13 has no recorded molecular function [GO_REF:0000015]
- BUD13 acts in mRNA splicing, via spliceosome [PMID 15565172]
Other statements:
- BUD13 (located in nucleus) [PMID 11452010]
- BUD13 (part of RES complex) [PMID 15565172]